An enzyme

Reaction:
* S-adenosyl-L-homocysteine + H2O = L-homocysteine + adenosine

Reactions in KEGG:
* S-Adenosyl-L-homocysteine + H2O <=> Adenosine + L-Homocysteine (R00192)

Substrates:
* S-adenosyl-L-homocysteine; H2O

Products:
* L-homocysteine; adenosine

Pathways:
* Cysteine and methionine metabolism (map00270)
* One carbon pool by folate (map00670)
* Metabolic pathways (map01100)

Name of this enzyme: adenosylhomocysteinase
EC 3.13.2.1
Class: Hydrolases > Acting on carbon-sulfur bonds > Thioether and trialkylsulfonium hydrolases
Systematic name: S-adenosyl-L-homocysteine hydrolase
Also called: S-adenosylhomocysteine synthase; S-adenosylhomocysteine hydrolase (ambiguous); adenosylhomocysteine hydrolase; S-adenosylhomocysteinase; SAHase; AdoHcyase

Comment:
* The enzyme contains one tightly bound NAD+ per subunit. This appears to bring about a transient oxidation at C-3' of the 5'-deoxyadenosine residue, thus labilizing the thioether bond [2] (for mechanism, click here), cf. EC 5.5.1.4, inositol-3-phosphate synthase.

Orthologs:
* adenosylhomocysteinase (AHCY, ahcY, K01251): human AHCYL1, AHCY, AHCYL2; budding yeast SAH1; Arabidopsis SAHH2, HOG1

History:
* EC 3.13.2.1 created 1961 as EC 3.3.1.1, modified 2004, transferred 2022 to EC 3.13.2.1

References:
* DE LA HABA G and CANTONI GL. The enzymatic synthesis of S-adenosyl-L-homocysteine from adenosine and homocysteine. J Biol Chem 234:603-8 (1959) PMID:13641268
* Palmer JL and Abeles RH. The mechanism of action of S-adenosylhomocysteinase. J Biol Chem 254:1217-26 (1979) PMID:762125
